Novel role of Hippo-Yap/TAZ signaling pathway in lymphatic vascular development
A novel role of Hippo-Yap/TAZ signaling pathway in lymphatic vascular development. Boksik Cha, et al. BMB Rep. 2021 Jun 30;54(6):285-294. PMC8249877, F2

Schematic representation of the molecular mechanisms controlling lymphatic specification and sprouting. PROX1 is a key transcription factor that drives lymphatic cell fate specification. Lymphatic endothelial progenitor cells expressing PROX1 arise from the cardinal veins (CV) and intersomitic veins. After specification, LECs migrate out from the CV in a VEGF-C/VEGFR3 dependent manner and form lymph sac. Hippo-YAP/TAZ signaling regulates PROX1 expression during LEC specification and sprouting.

Automatic matches of the figure's words to Homo sapiens gene names (unchecked): VEGFC, RAF1, SOX18, PROX1, LATS2, LATS1
